secoisolariciresinol diglucoside
Mus musculus, Comparative Toxicogenomics Database, MeSH C090142

Interactions in context:
- secoisolariciresinol diglucoside promotes the reaction [Asbestos, Crocidolite results in increased expression of HMOX1 mRNA] (PMID 26938529)
- secoisolariciresinol diglucoside promotes the reaction [Asbestos, Crocidolite results in increased expression of HMOX1 protein] (PMID 26938529)
- secoisolariciresinol diglucoside promotes the reaction [Asbestos, Crocidolite results in increased expression of NQO1 mRNA] (PMID 26938529)
- secoisolariciresinol diglucoside promotes the reaction [Asbestos, Crocidolite results in increased expression of NQO1 protein] (PMID 26938529)

Effects on cell and tissue processes:
- secoisolariciresinol diglucoside inhibits the reaction [Asbestos, Crocidolite results in increased lipid oxidation], in Macrophages, Peritoneal, Cells, Cultured (PMID 26938529)
- secoisolariciresinol diglucoside inhibits the reaction [[Asbestos, Crocidolite results in increased lipid oxidation] which results in increased abundance of 8-epi-prostaglandin F2alpha], in Macrophages, Peritoneal, Cells, Cultured (PMID 26938529)
- secoisolariciresinol diglucoside inhibits the reaction [[Asbestos, Crocidolite results in increased lipid oxidation] which results in increased abundance of Malondialdehyde], in Macrophages, Peritoneal, Cells, Cultured (PMID 26938529)
- secoisolariciresinol diglucoside inhibits the reaction [Asbestos, Crocidolite results in increased positive regulation of cell death], in Macrophages, Peritoneal, Cells, Cultured (PMID 26938529)
- secoisolariciresinol diglucoside promotes the reaction [Asbestos, Crocidolite results in increased positive regulation of protein import into nucleus], in Macrophages, Peritoneal, Cells, Cultured (PMID 26938529)
- secoisolariciresinol diglucoside promotes the reaction [[Asbestos, Crocidolite results in increased positive regulation of protein import into nucleus] which affects the localization of NFE2L2 protein], in Macrophages, Peritoneal, Cells, Cultured (PMID 26938529)
- secoisolariciresinol diglucoside inhibits the reaction [Asbestos, Crocidolite results in increased positive regulation of reactive oxygen species biosynthetic process], in Macrophages, Peritoneal, Cells, Cultured (PMID 26938529)
- secoisolariciresinol diglucoside inhibits the reaction [[Asbestos, Crocidolite results in increased positive regulation of reactive oxygen species biosynthetic process] which results in increased secretion of Hydrogen Peroxide], in Macrophages, Peritoneal, Cells, Cultured (PMID 26938529)
